Chang2011_MetabolicNetworkReconstruction_ChlamydomonasReinhardtii (BioModels MODEL1106200000): One carbon pool by folate
Organism: Chlamydomonas reinhardtii
16 reactions and 13 genes.

1. Folate reductase, EC 1.5.1.3
   Folate + H+ + NADPH → 7,8-Dihydrofolate + NADP+  (cytosol)
   Genes: CRv4_Au5.s17.g7362.t1

2. Dihydrofolate reductase (NAD+), EC 1.5.1.3
   7,8-Dihydrofolate + H+ + NADH → NAD+ + 5,6,7,8-Tetrahydrofolate  (cytosol)
   Genes: CRv4_Au5.s17.g7362.t1

3. Dihydrofolate reductase (NADP+)
   7,8-Dihydrofolate + H+ + NADPH → NADP+ + 5,6,7,8-Tetrahydrofolate  (cytosol)
   Genes: CRv4_Au5.s17.g7362.t1

4. 5,10-Methylenetetrahydrofolate:dUMP C-methyltransferase
   dUMP + 5,10-Methylenetetrahydrofolate ⇌ 7,8-Dihydrofolate + dTMP  (cytosol)
   Genes: CRv4_Au5.s17.g7362.t1

5. 5-Formiminotetrahydrofolate ammonia-lyase (cyclizing), EC 4.3.1.4
   5,10-Methenyltetrahydrofolate + Ammonium → 5-Formiminotetrahydrofolate + 3 H+  (cytosol)
   Genes: CRv4_Au5.s6.g12736.t1

6. 5-Formyltetrahydrofolate cyclo-ligase (ADP-forming), EC 6.3.3.2
   5-Formyltetrahydrofolate + ATP + H+ → ADP + 5,10-Methenyltetrahydrofolate + Phosphate  (mitochondria)
   Genes: CRv4_Au5.s2.g9220.t1

7. 10-formyltetrahydrofolate:NADP+ oxidoreductase
   10-Formyltetrahydrofolate + H2O + NADP+ → CO2 + H+ + NADPH + 5,6,7,8-Tetrahydrofolate  (cytosol)
   Genes: CRv4_Au5.s12.g3076.t1

8. 5,10-Methenyltetrahydrofolate aminomethyltransferase, EC 2.1.2.10
   5-Formyltetrahydrofolate + 2 H+ → H2O + 5,10-Methenyltetrahydrofolate  (mitochondria)
   Genes: (CRv4_Au5.s10.g816.t1 and CRv4_Au5.s12.g4121.t1) or (CRv4_Au5.s10.g816.t1 and CRv4_Au5.s3.g11019.t1)

9. N2-Formyl-N1-(5-phospho-D-ribosyl)glycinamide formyltransferase, chloroplast, EC 2.1.2.2
   N2-Formyl-N1-(5-phospho-D-ribosyl)glycinamide + 3 H+ + 5,6,7,8-Tetrahydrofolate → N1-(5-Phospho-D-ribosyl)glycinamide + H2O + 5,10-Methenyltetrahydrofolate  (chloroplast)
   Genes: CRv4_Au5.s12.g4077.t1 or CRv4_Au5.s31.g11379.t1

10. 10-Formyltetrahydrofolate:5'-phosphoribosylglycinamide formyltransferase, chloroplast, EC 2.1.2.2
   10-Formyltetrahydrofolate + N1-(5-Phospho-D-ribosyl)glycinamide ⇌ N2-Formyl-N1-(5-phospho-D-ribosyl)glycinamide + H+ + 5,6,7,8-Tetrahydrofolate  (chloroplast)
   Genes: CRv4_Au5.s12.g4077.t1 or CRv4_Au5.s31.g11379.t1

11. N2-Formyl-N1-(5-phospho-D-ribosyl)glycinamide formyltransferase, mitochondria, EC 2.1.2.2
   N2-Formyl-N1-(5-phospho-D-ribosyl)glycinamide + 3 H+ + 5,6,7,8-Tetrahydrofolate → N1-(5-Phospho-D-ribosyl)glycinamide + H2O + 5,10-Methenyltetrahydrofolate  (mitochondria)
   Genes: CRv4_Au5.s12.g4077.t1 or CRv4_Au5.s7.g13810.t1

12. 10-Formyltetrahydrofolate:5'-phosphoribosylglycinamide formyltransferase, mitochondria, EC 2.1.2.2
   10-Formyltetrahydrofolate + N1-(5-Phospho-D-ribosyl)glycinamide ⇌ N2-Formyl-N1-(5-phospho-D-ribosyl)glycinamide + H+ + 5,6,7,8-Tetrahydrofolate  (mitochondria)
   Genes: CRv4_Au5.s12.g4077.t1 or CRv4_Au5.s7.g13810.t1

13. 5-Methyltetrahydrofolate:L-homocysteine S-methyltransferase, EC 2.1.1.13
   5-Methyltetrahydrofolate + L-Homocysteine ⇌ L-Methionine + 5,6,7,8-Tetrahydrofolate  (mitochondria)
   Genes: CRv4_Au5.s6.g12413.t1 or CRv4_Au5.s6.g12413.t2

14. 5,10-Methenyltetrahydrofolate aminomethyltransferase (ammonia-forming)
   S-Aminomethyldihydrolipoylprotein + H+ + 5,6,7,8-Tetrahydrofolate ⇌ Dihydrolipolprotein + 5,10-Methylenetetrahydrofolate + Ammonium  (mitochondria)
   Genes: (CRv4_Au5.s10.g816.t1 and CRv4_Au5.s12.g4121.t1) or (CRv4_Au5.s10.g816.t1 and CRv4_Au5.s3.g11019.t1)

15. 5-methyltetrahydrofolate:NAD+ oxidoreductase, EC 1.5.1.20
   H+ + 5,10-Methylenetetrahydrofolate + NADH → 5-Methyltetrahydrofolate + NAD+  (mitochondria)
   Genes: CRv4_Au5.s10.g320.t1

16. 5-methyltetrahydrofolate:NADP+ oxidoreductase
   H+ + 5,10-Methylenetetrahydrofolate + NADPH → 5-Methyltetrahydrofolate + NADP+  (mitochondria)
   Genes: CRv4_Au5.s10.g320.t1